Curated chemical-gene interactions, Comparative Toxicogenomics Database
Organism: Danio rerio

The compound results in increased expression of mRNA:
- cyp1a (PMID 28186253)

The compound results in increased expression of protein:
- cyp1a (PMID 29094189)

Interactions in context:
- the compound binds to and results in increased activity of AHR1A protein (PMID 28186253)
- the compound binds to and results in increased activity of AHR1B protein (PMID 28186253)
- the compound binds to and results in increased activity of AHR2 protein (PMID 28186253)

Effects on cell and tissue processes:
- [the compound affects larval behavior] which affects chemosensory behavior (PMID 29094189)
- the compound affects larval behavior (PMID 29094189)
- [the compound affects larval behavior] which affects optomotor response (PMID 29094189)
- [Cadmium affects metabolic process] which results in decreased abundance of the compound, in Intestines (PMID 39288879)
- [[Polypropylenes results in increased abundance of Microplastics] which affects metabolic process] which results in decreased abundance of the compound, in Intestines (PMID 39288879)

Compound: indole (MeSH C030374)
